Data on one enzyme class from the literature (BRENDA) (part 2 of 7)
Reaction: cleavage of non-polar aliphatic amino-acids at the P1 position, with a preference for Val, Ile and Met. At the P2 and P3 positions, Arg is selected most strongly with a secondary preference for other hydrophilic residues

Substrates and products:
- Omi can degrade inhibitor of apoptosis proteins; Homo sapiens [Srinivasula 2003]
- allostery does regulate HtrA2 activity using a non-canonical selective binding pocket in HtrA2 which initiates signal propagation to the distal active site through a complex allosteric mechanism; Homo sapiens [Bejugam 2013]
- beta-synuclein is not cleaved by HtrA2; Homo sapiens [Park 2006]
- does not bind the reversed control peptide A beta 41-1 and peptide H2-Opt; Homo sapiens [Liu 2005b]
- no cleavage of STDGGV-para-nitroaniline and SKAKGGEEPLPEGV-para-nitroaniline; Bacteria [Meltzer 2008]
- the enzyme does not affect monomeric alpha-synuclein; Mus musculus [Chung 2020]
- (35S) Met-labeled proteolytically inactive S306 form of full length HtrA2 + H2O -> ?; Homo sapiens [Nam 2006]
- (7-methoxycoumarin-4-yl)acetyl-IRRVSYSF(Dnp)KK + H2O -> ? (best substrate); Homo sapiens [Martins 2003]
- (7-methoxycoumarin-4-yl)acetyl-VTLCAVPS(Dnp)KK + H2O -> ? (cleavage occurs between cysteine and alanine); Homo sapiens [Martins 2003]
- (7-methoxycoumarin-4-yl)AIRRVSYSF-(5-amino-2-nitro)benzamide + H2O -> ?; Homo sapiens [Zurawa-Janicka 2013]
- 2-aminobenzoic acid-Ile-Met-Thr-Abu-Tyr-Met-His-Tyr(3-NO2)-NH2 + H2O -> 2-aminobenzoic acid-Ile-Met-Thr + Abu-Tyr-Met-His-Tyr(3-NO2)-NH2; Homo sapiens [Wysocka 2015a]
- 2-aminobenzoic acid-Ile-Met-Thr-Abu-Tyr-Met-Phe-Tyr(3-NO2)-NH2 + H2O -> 2-aminobenzoic acid-Ile-Met-Thr + Abu-Tyr-Met-Phe-Tyr(3-NO2)-NH2; Homo sapiens [Wysocka 2015a]
- 2-aminobenzoic acid-Ile-Met-Thr-Abu-Tyr-Met-Trp-Tyr(3-NO2)-NH2 + H2O -> 2-aminobenzoic acid-Ile-Met-Thr + Abu-Tyr-Met-Trp-Tyr(3-NO2)-NH2; Homo sapiens [Wysocka 2015a]
- 2-aminobenzoic acid-Ile-Met-Thr-Ser-Tyr-Met-Phe-Tyr(3-NO2)-NH2 + H2O -> 2-aminobenzoic acid-Ile-Met-Thr + Ser-Tyr-Met-Phe-Tyr(3-NO2)-NH2; Homo sapiens [Wysocka 2015a]
- 2-aminobenzoic acid-Ile-Met-Val-Abu-Tyr-Met-Phe-Tyr(3-NO2)-NH2 + H2O -> 2-aminobenzoic acid-Ile-Met-Val + Abu-Tyr-Met-Phe-Tyr(3-NO2)-NH2; Homo sapiens [Wysocka 2015a]
- 2-aminobenzoic acid-Ile-Met-Val-Ser-Tyr-Met-Phe-Tyr(3-NO2)-NH2 + H2O -> 2-aminobenzoic acid-Ile-Met-Val + Ser-Tyr-Met-Phe-Tyr(3-NO2)-NH2; Homo sapiens [Wysocka 2015a]
- 2-aminobenzoyl-Ile-Met-Thr-Abu-Tyr-Met-His-Tyr(3-NO2)-NH2 + H2O -> 2-aminobenzoyl-Ile-Met-Thr + Abu-Tyr-Met-His-Tyr(3-NO2)-NH2; Homo sapiens [Wysocka 2015b]
- 2-aminobenzoyl-Ile-Met-Thr-Abu-Tyr-Met-Phe-Tyr(3-NO2)-NH2 + H2O -> 2-aminobenzoyl-Ile-Met-Thr + Abu-Tyr-Met-Phe-Tyr(3-NO2)-NH2; Homo sapiens [Wysocka 2015b]
- 2-aminobenzoyl-Ile-Met-Thr-Abu-Tyr-Met-Trp-Tyr(3-NO2)-NH2 + H2O -> 2-aminobenzoyl-Ile-Met-Thr + Abu-Tyr-Met-Trp-Tyr(3-NO2)-NH2; Homo sapiens [Wysocka 2015b]
- 2-aminobenzoyl-Ile-Met-Val-Abu-Tyr-Met-Phe-Tyr(3-NO2)-NH2 + H2O -> 2-aminobenzoyl-Ile-Met-Val + Abu-Tyr-Met-Phe-Tyr(3-NO2)-NH2; Homo sapiens [Wysocka 2015b]
- 2-aminobenzoyl-Ile-Met-Val-Ser-Tyr-Met-Phe-Tyr(3-NO2)-NH2 + H2O -> 2-aminobenzoyl-Ile-Met-Val + Ser-Tyr-Met-Phe-Tyr(3-NO2)-NH2; Homo sapiens [Wysocka 2015b]
- 35S-beta-casein + H2O -> ? (C-terminus of presenilin-1 interacts the PDZ domain of with Omi/HtrA2, increasing its activity); Homo sapiens [Gupta 2004]
- A beta 40 -> ? (HtrA2/Omi binds preferentially to the short form of A beta peptides, the enzyme does not perform degradation by direct hydrolysis); Homo sapiens [Liu 2005b]
- A beta 42 -> ? (HtrA2/Omi binds poorly to A beta 42, the enzyme does not perform degradation by direct hydrolysis); Homo sapiens [Liu 2005b]
- Ala(7-methoxycoumarin-4-acetic acid)-IRRVSYSF-(5-amido-2-nitrobenzamide) + H2O -> ?; Homo sapiens [Jarzab 2016, Glaza 2015]
- alpha-casein + H2O -> ?; Homo sapiens, Mammalia [Gray 2000, Yang 2003, Cilenti 2003, Savopoulos 2000, Bhuiyan 2009]
- alpha-secretase peptide -> ? (HtrA2/Omi does not perform degradation by direct hydrolysis); Homo sapiens [Liu 2005b]
- amyloid precursor protein + H2O -> ?; Mus musculus [Park 2006]
- amyloid precursor protein + H2O -> ? (APP); Homo sapiens [Bhuiyan 2009]
- amyloid precursor protein + H2O -> ? (efficient cleavage by HtrA2 in the normal physiological condition. HtrA2-mediated cleavage product is the C161 fragment encompassing amino acids 535695 of amyloid precursor protein 695. Mature HtrA2 and full-length HtrA2 can process amyloid precursor protein into C161); Homo sapiens [Park 2006]
- amyloid precursor protein-like protein 1 + H2O -> ? (processed into two major fragments of 65 and 67 kDa); Homo sapiens [Park 2006]
- amyloid precursor protein-like protein 2 + H2O -> ? (processed into cleaved fragments of 103 and 109 kDa); Homo sapiens [Park 2006]
- Apollon + H2O -> ? (BRUCE-apollon); Homo sapiens [Bhuiyan 2009]
- Apollon + H2O -> ? (HtrA2 cleaves Apollon, a huge inhibitor of apoptosis protein, with its serine protease activity, conversely, Apollon ubiquitylates and facilitates proteasomal degradation of HtrA2, thus both downregulate each other); Homo sapiens [Sekine 2005]
- beta-casein + H2O -> ?; Mus musculus, Homo sapiens, Mammalia [Vaux 2003, Gray 2000, Yang 2003, Faccio 2000, Hegde 2002, Martins 2002, Verhagen 2002, Cilenti 2003, Srinivasula 2003, Suzuki 2001, Li 2002, Jones 2003, Nam 2006, Seong 2004a, Seong 2004b, Yang 2007, Bhuiyan 2009, Kieper 2010, Li 2010, Singh 2014, Bejugam 2013, Jarzab 2016, Wagh 2018, Glaza 2015, Natu 2024]
- beta-casein + H2O -> ?; further papers [Parui 2022, Chaganti 2019, Kummari 2021]
- beta-casein + H2O -> ? (cleaved to approximately 50% by GST-HtrA2 after a cleavage reaction for 1 h); Mus musculus [Kim 2008]
- beta-casein + H2O -> ? (main selectivity at position P1 is for non-polar aliphatic amino acids, in particular valine, isoleucine and methionine. At the P2 and P3 positions arginine is selected most strongly with a secondary selection for other hydrophilic residues); Homo sapiens [Martins 2003]
- beta-casein + H2O -> ? (preferred substrate); Homo sapiens [Savopoulos 2000]
- beta-casein -> ? (protease activity is activated by the binding of the PDZ domain of the mature form of Omi to the C-terminal region of the reduced form of Pag); Homo sapiens [Hong 2006]
- beta-secretase peptide -> ? (HtrA2/Omi does not perform degradation by direct hydrolysis); Homo sapiens [Liu 2005b]
- Bir1p + H2O -> ? (inhibitor of apoptosis proteins (IAP) Bir1p is a substrate for Nma11p, which is the yeast homologue of the human OMI/HtrA2, Bir1p physically interacts with the N-terminal HtrA-like repeat of Nma11p); Saccharomyces cerevisiae, Saccharomyces cerevisiae BYa [Walter 2006]
- c-inhibitor of apoptosis protein1 + H2O -> ? (C-terminus of presenilin-1 interacts with the PDZ domain of Omi/HtrA2, increasing its activity); Homo sapiens [Gupta 2004]
- c-inhibitor of apoptosis protein2 + H2O -> ? (C-terminus of presenilin-1 interacts with the PDZ domain of Omi/HtrA2, increasing its activity); Homo sapiens [Gupta 2004]
- casein + H2O -> ?; Homo sapiens [Sekine 2005, Zhang 2004]
- casein + H2O -> ? (strong hydrolytic activity); Homo sapiens [Liu 2005b]
- cFLIP + H2O -> ? (cellular FLICE like inhibitory protein); Homo sapiens [Natu 2024]
- dephosphorylated casein + H2O -> ?; Mammalia [Cilenti 2003]
- Fas-Fas L + H2O -> ?; Homo sapiens [Bhuiyan 2009]
- FLIP + H2O -> ? (Fas-associated death domain-like interleukin-1beta-converting enzyme-inhibitory protein); Homo sapiens [Bhuiyan 2009]
- gamma-secretase peptide -> ? (HtrA2/Omi binds less strongly to gamma-secretase substrate peptide as compared to alpha-secretase substrate peptide and beta-secretase substrate peptide, the enzyme does not perform degradation by direct hydrolysis); Homo sapiens [Liu 2005b]
- glycoprotein alpha1 + H2O -> ?; Homo sapiens [Bhuiyan 2009]
- glycprotein alpha1 acid + H2O -> ?; Mammalia [Yang 2003]
- GRIM-19 + H2O -> ? (gene associated with retinoic and interferon-induced mortality 19, also known as NADH dehydrogenase [ubiquinone] 1 alpha subcomplex subunit 13 (NDUFA13). The cleavage sites are found between 19I-20D, 40I-41G, 49S-50I, 68R-69I, K97-100D and 108E-109S residues); Homo sapiens [Kummari 2021]
- HS1-associated protein X-1 + H2O -> ? (HtrA2/Omi-mediated degradation of HS1-associated protein X-1 correlates with extensive cell death in response to etoposide, cisplatin and H2O2); Mus musculus [Vande Walle 2008]
- HS1-associated protein X1 + H2O -> ? (HAX-1); Homo sapiens [Bhuiyan 2009]
- hyaluronidase + H2O -> ?; Mammalia, Homo sapiens [Yang 2003, Bhuiyan 2009]
- inhibitor of apoptosis + H2O -> ? (IAP); Homo sapiens [Bhuiyan 2009]
- inhibitor of apoptosis + H2O -> ? (enzyme cleaves various IAPs); Mammalia [Yang 2003]
- Livin alpha + H2O -> ?; Mammalia [Yang 2003]
- Livin beta -> ?; Mammalia [Yang 2003]
- PDZ-interacting peptides + H2O -> ?; Homo sapiens [Strauss 2005]
- PED-PEA 15 + H2O -> ? (death effector domain-containing protein); Homo sapiens [Bhuiyan 2009]
- ped/pea-15 -> ? (HtrA2 is a specific interactor of the ped/pea-15 death effector domain and leads to its degradation); Homo sapiens [Trencia 2004]
- protein cIAP1 + H2O -> ? (best substrate, preferred cleavage sites are after Thr4, Asn133 and Leu161); Mammalia [Yang 2003]
- protein cIAP2 + H2O -> ?; Mammalia [Yang 2003]
- protein DIAP1 + H2O -> ?; Mammalia [Yang 2003]
- protein XIAP + H2O -> ?; Mammalia [Yang 2003]
- receptor-interacting protein 1 + H2O -> ? (the HtrA2/Omi cleavage site receptor-interacting protein 1 is mapped to the intermediate domain and the corresponding N- and C-terminal fragments are impaired in their ability to activate nuclear factor-kappaB, c-Jun N-terminal kinase and p38 mitogen-activated protein kinase); Mus musculus [Vande Walle 2010]
- reduced bovine serum albumin -> ? (HtrA2-Opt peptides stimulate the delta N-HtrA1 protease activity more than 3fold); Homo sapiens [Murwantoko 2004]
- SPMFKGV-p-nitroanilide + H2O -> ?; Bacteria [Meltzer 2008]
- unidentified substrate + H2O -> ? (its cleavage by Omi/HtrA2 leads to permeabilization of the mitochondria outer membrane and release of chytochrome c followed by enhanced caspase activation); Homo sapiens [Suzuki 2004]
- vimentin + H2O -> ?; Homo sapiens [Lucotte 2015]
- WARTS kinase + H2O -> ? (WARTS, WTS, large tumor-suppressor 1 mitotic kinase); Homo sapiens [Bhuiyan 2009]
- WTS + H2O -> ?; Homo sapiens, synthetic construct [Kuninaka 2007]
- WTS + H2O -> ? (is a non-apoptotic substrate of Omi); Mus musculus [Kuninaka 2007]
- X-linked inhibitor of apoptosis protein + H2O -> ?; Mus musculus, Homo sapiens, Mus musculus C57BL6, Rattus norvegicus [Cilenti 2005, Sekine 2005, Blink 2004, Trencia 2004, Yang 2007, Althaus 2007, Ma 2007, Wang 2009]
- X-linked inhibitor of apoptosis protein + H2O -> ? (BIR2); Homo sapiens [Strauss 2005]
- X-linked inhibitor of apoptosis protein + H2O -> ? (C-terminus of presenilin-1 interacts with the PDZ domain of Omi/HtrA2, increasing its activity); Homo sapiens [Gupta 2004]
- X-linked inhibitor of apoptosis protein + H2O -> ? (Omi/HtrA2 cleaves as well as directly binds and inactivates X-linked inhibitor of apoptosis protein to promote caspase activation); Homo sapiens [Suzuki 2004]
- X-linked inhibitor of apoptosis protein + H2O -> ? (autocatalytically processing of HtrA2 to the 36-kDa protein fragment, which is required for the cytochrome c-dependent caspase activation, promoting apoptotic cell death); Homo sapiens [Seong 2004a]
- X-linked inhibitor of apoptosis protein + H2O -> ? (homotrimeric structure of enzyme is required for executing its activity); Homo sapiens [Nam 2006]
- X-linked inhibitor of apoptosis protein -> ? (HtrA2 promotes degradation of the X-linked inhibitor of apoptosis protein followed by subsequent caspase activation); Mus musculus [Liu 2005a]

Activators (+):
- HtrA2 protein level is gradually and significantly increased by up to 10fold in the mitochondria under tunicamycin-induced ER stress; Homo sapiens [Han 2008]
- HtrA2/Omi levels rise dramatically within mitochondria at late times during infection with cytomegalovirus; Homo sapiens [McCormick 2008]
- HtrA2/Omi protein levels are upregulated several fold when the unfolded protein response is triggered by heat shock. Transient exposure to elevated temperatures augments the protease activity of human HtrA2/Omi; Homo sapiens [Vande Walle 2008]
- UV irradiation leads to an almost complete disappearance of mitochondrial Omi/HtrA2 and a parallel appearance of Omi/HtrA2 in the cytoplasm, induction of Omi/HtrA2 binding to ped/pea-15; Homo sapiens [Trencia 2004]
- activation of Omi by UV radiation; Homo sapiens [Kuninaka 2007]
- apoptotic stimuli induce the activation of Omi and the consequent digestion of WTS by a caspase-independent mechanism; Mus musculus [Kuninaka 2007]
- focal cerebral ischemia/reperfusion induces a mitochondrial up-regulation of Omi/HtrA2 and significantly increases cytosolic accumulation of Omi/HtrA2; Rattus norvegicus [Althaus 2007]
- phosphorylation; Homo sapiens [Plun-Favreau 2008]
- phosphorylation of HtrA2 increases its proteolytic activtiy. PINK1 modulates the levels of phosphorylated HtrA2. Activation of MEKK3 induces efficient phosphorylation of both full-length and processed HtrA2 on Ser142. In vitro, p38 is also able to phosphorylate around Ser142; Homo sapiens [Plun-Favreau 2007]
- serine/threonine kinases Akt1 and Akt2 phosphorylate mitochondria-released HtrA2/Omi on serine 212 in vivo and in vitro, which results in attenuation of its serine protease activity and pro-apoptotic function. Akt phosphorylation of HtrA2/Omi at serine 212 is a critical event for attenuation of HtrA2/Omi cleaving X-linked inhibitor of apoptosis protein, although it does not affect HtrA2/Omi-X-linked inhibitor of apoptosis protein complex formation; Homo sapiens [Yang 2007]
- BIR2; Homo sapiens [Parui 2022]
- casein (2.5fold activation); Bacteria [Meltzer 2008]
- cisplatin (increase of Omi protein); Mus musculus, Homo sapiens [Cilenti 2005]
- DKVLVVWAGQQ (full-length denatured alpha-amylase, as well as alpha-amylase fragments and the C-terminus of alpha-amylase, amplify DegP proteolysis); Bacteria [Meltzer 2008]
- DNRNGNVYDF; Bacteria [Meltzer 2008]
- DNRNGNVYFF (2.5fold activation); Bacteria [Meltzer 2008]
- DNRNGNVYGF; Bacteria [Meltzer 2008]
- DNRNGNVYIF; Bacteria [Meltzer 2008]
- DNRNGNVYKF; Bacteria [Meltzer 2008]
- DNRNGNVYLF; Bacteria [Meltzer 2008]
- DNRNGNVYQF (1.5fold activation); Bacteria [Meltzer 2008]
- DNRNGNVYSF; Bacteria [Meltzer 2008]
- DNRNGNVYWF (2fold activation); Bacteria [Meltzer 2008]
- DNRNGNVYYF; Bacteria [Meltzer 2008]
- estradiol; Mesocricetus auratus [Zurawa-Janicka 2008]
- GRIM-19 (direct enhancement of HtrA2 activity in vitro. HtrA2-driven destruction of the antiapoptotic X-linked inhibitor of apoptosis protein is augmented); Homo sapiens [Ma 2007]
- GRIM-19 (significant allosteric activator of the enzyme); Homo sapiens [Kummari 2021]
- HAX-1 (hematopoietic cell-specific protein 1-associated protein X-1, allosteric activator of the enzyme); Homo sapiens [Chaganti 2019]
- heat shock (pre-incubation of Omi at 42°C for 30 min results in increased proteolytic activity); Homo sapiens [Martins 2003]
- IFN/all-trans retinoic acid (enhances interaction of GRIM-19 with HtrA2. Causes a concurrent release of HtrA2 and GRIM-19 from mitochondria); Homo sapiens [Ma 2007]
- inhibitor of apoptosis protein (in presence of inhibitor of apoptosis protein, catalytic efficiency increases up to 3fold. In presence of its BIR2 and/or BIR3 domains, catalytic efficiency increases up to 2fold. Interaction allosterically modulates HtrA2 activity, the activation occurs through a series of coordinated structural reorganizations at distal regulatory loops, leading to a population shift towards the relaxed conformer); Homo sapiens [Singh 2014]
- IVALGLVYQF (outer membrane porin C, 3fold activation); Bacteria [Meltzer 2008]
- L-phenylalanine (essential for the formation of a homotrimer and for the HtrA2 serine protease activity); Homo sapiens [Nam 2006]
- Mpv17l; Mus musculus, Homo sapiens, Chlorocebus aethiops [Krick 2008]
- PDZ domain G230A (mutation in recognition sequence of the PDZ domain, shows a significant decrease in the catalytic efficiency); Homo sapiens [Singh 2014]
- siRNA (siRNA-mediated knockdown of HtrA2/Omi combined with the pan-caspase inhibitor zVAD-fmk almost completely protects HeLa cells from undergoing staurosporine-induced cell death, whereas caspase inhibition alone is significantly less effective); Homo sapiens [Vande Walle 2008]
- staurosporine; Homo sapiens [Kuninaka 2007]
- staurosporine (activates protease activity of Omi leading to cell death. Induces cell death in wild-type MEFs but not in caspase-9-deficient MEFs); Mus musculus [Kuninaka 2007]
- staurosporine (apoptotic stimulus to release 36-kDa protein fragment of HtrA2 and cytochrome c from the mitochondria to the cytosol); Homo sapiens [Seong 2004a]
- tunicamycin; Homo sapiens [Vande Walle 2008]
- WTS (activator of Omi protease); Mus musculus [Kuninaka 2007]
- X-linked inhibitor of apoptosis protein (i.e. XIAP, binding of XIAP to the Reaper motif of the enzyme results in a marked increase in proteolytic activity); Homo sapiens [Martins 2003]
- YTMKAAGLGK (alkaline phosphatase A); Bacteria [Meltzer 2008]

Enzyme: EC 3.4.21.108: HtrA2 peptidase.

References:
[Vaux 2003] Vaux, D.L.; Silke, J. Mammalian mitochondrial IAP binding proteins (2003), Biochem. Biophys. Res. Commun., 304, 499-504.
[Gray 2000] Gray, C.W.; Ward, R.V.; Karran, E.; Turconi, S.; Rowles, A.; Viglienghi, D.; Southan, C.; Barton, A.; Fantom, K.G.; West, A.; Savopoulos, J.; Hassan, N.J.; Clinkenbeard, H.; Hanning, C.; Amegadzie, B.; Davis, J.B.; Dingwall, C.; Livi, G.P.; Creasy, C.L. Characterization of human HtrA2, a novel serine protease involved in the mammalian cellular stress response (2000), Eur. J. Biochem., 267, 5699-5710.
[Yang 2003] Yang, Q.H.; Church-Hajduk, R.; Ren, J.; Newton, M.L.; Du, C. Omi/HtrA2 catalytic cleavage of inhibitor of apoptosis (IAP) irreversibly inactivates IAPs and facilitates caspase activity in apoptosis (2003), Genes Dev., 17, 1487-1496.
[Faccio 2000] Faccio, L.; Fusco, C.; Chen, A.; Martinotti, S.; Bonventre, J.V.; Zervos, A.S. Characterization of a novel human serine protease that has extensive homology to bacterial heat shock endoprotease HtrA and is regulated by kidney ischemia (2000), J. Biol. Chem., 275, 2581-2588.
[Hegde 2002] Hegde, R.; Srinivasula, S.M.; Zhang, Z.; Wassell, R.; Mukattash, R.; Cilenti, L.; DuBois, G.; Lazebnik, Y.; Zervos, A.S.; Fernandes-Alnemri, T.; Alnemri, E.S. Identification of Omi/HtrA2 as a mitochondrial apoptotic serine protease that disrupts inhibitor of apoptosis protein-caspase interaction (2002), J. Biol. Chem., 277, 432-438.
[Martins 2002] Martins, L.M.; Iaccarino, I.; Tenev, T.; Gschmeissner, S.; Totty, N.F.; Lemoine, N.R.; Savopoulos, J.; Gray, C.W.; Creasy, C.L.; Dingwall, C.; Downward, J. The serine protease Omi/HtrA2 regulates apoptosis by binding XIAP through a reaper-like motif (2002), J. Biol. Chem., 277, 439-444.
[Verhagen 2002] Verhagen, A.M.; Silke, J.; Ekert, P.G.; Pakusch, M.; Kaufmann, H.; Connolly, L.M.; Day, C.L.; Tikoo, A.; Burke, R.; Wrobel, C.; Moritz, R.L.; Simpson, R.J.; Vaux, D.L. HtrA2 promotes cell death through its serine protease activity and its ability to antagonize inhibitor of apoptosis proteins (2002), J. Biol. Chem., 277, 445-454.
[Cilenti 2003] Cilenti, L.; Lee, Y.; Hess, S.; Srinivasula, S.; Park, K.M.; Junqueira, D.; Davis, H.; Bonventre, J.V.; Alnemri, E.S.; Zervos, A.S. Characterization of a novel and specific inhibitor for the pro-apoptotic protease Omi/HtrA2 (2003), J. Biol. Chem., 278, 11489-11494.
[Srinivasula 2003] Srinivasula, S.M.; Gupta, S.; Datta, P.; Zhang, Z.; Hegde, R.; Cheong, N.; Fernandes-Alnemri, T.; Alnemri, E.S. Inhibitor of apoptosis proteins are substrates for the mitochondrial serine protease Omi/HtrA2 (2003), J. Biol. Chem., 278, 31469-31472.
[Martins 2003] Martins, L.M.; Turk, B.E.; Cowling, V.; Borg, A.; Jarrell, E.T.; Cantley, L.C.; Downward, J. Binding specificity and regulation of the serine protease and PDZ domains of HtrA2/Omi (2003), J. Biol. Chem., 278, 49417-49427.
[Suzuki 2001] Suzuki, Y.; Imai, Y.; Nakayama, H.; Takahashi, K.; Takio, K.; Takahashi, R. A serine protease, HtrA2, is released from the mitochondria and interacts with XIAP, inducing cell death (2001), Mol. Cell, 8, 613-621.
[Li 2002] Li, W.; Srinivasula, S.M.; Chai, J.; Li, P.; Wu, J.W.; Zhang, Z.; Alnemri, E.S.; Shi, Y. Structural insights into the pro-apoptotic function of mitochondrial serine protease HtrA2/Omi (2002), Nat. Struct. Biol., 9, 436-441.
[Jones 2003] Jones, J.M.; Datta, P.; Srinivasula, S.M.; Ji, W.; Gupta, S.; Zhang, Z.; Davies, E.; Hajnoczky, G.; Saunders, T.L.; Van Keuren, M.L.; Fernandes-Alnemri, T.; Meisler, M.H.; Alnemri, E.S. Loss of Omi mitochondrial protease activity causes the neuromuscular disorder of mnd2 mutant mice (2003), Nature, 425, 721-727.
[Savopoulos 2000] Savopoulos, J.W.; Carter, P.S.; Turconi, S.; Pettman, G.R.; Karran, E.H.; Gray, C.W.; Ward, R.V.; Jenkins, O.; Creasy, C.L. Expression, purification, and functional analysis of the human serine protease HtrA2 (2000), Protein Expr. Purif., 19, 227-234.
[Cilenti 2005] Cilenti, L.; Kyrizis, G.A.; Soundarapandian, M.M.; Stratico, V.; Yerkes, A.; Park, K.M.; Sheridan, A.M.; Alnemri, E.S.; Bonventre, J.V.; Zervos, A.S. Omi/HtrA2 protease mediates cisplatin-induced cell death in renal cells (2005), Am. J. Physiol. Renal Physiol., 288, F371-F379.
[Sekine 2005] Sekine, K.; Hao, Y.; Suzuki, Y.; Takahashi, R.; Tsuruo, T.; Naito, M. HtrA2 cleaves Apollon and induces cell death by IAP-binding motif in Apollon-deficient cells (2005), Biochem. Biophys. Res. Commun., 330, 279-285.
[Murwantoko 2004] Murwantoko, C.; Yano, M.; Ueta, Y.; Murasaki, A.; Kanda, H.; Oka, C.; Kawaichi, M. Binding of proteins to the PDZ domain regulates proteolytic activity of HtrA1 serine protease (2004), Biochem. J., 381, 895-904.
[Zhang 2004] Zhang, X.; Chang, Z Temperature dependent protease activity and structural properties of human HtrA2 protease (2004), Biochemistry (Moscow), 69, 687-692.
[Suzuki 2004] Suzuki, Y.; Takahashi-Niki, K.; Akagi, T.; Hashikawa, T.; Takahashi, R. Mitochondrial protease Omi/HtrA2 enhances caspase activation through multiple pathways (2004), Cell Death Differ., 11, 208-216.
[Blink 2004] Blink, E.; Maianski, N.A.; Alnemri, E.S.; Zervos, A.S.; Roos, D.; Kuijpers, T.W. Intramitochondrial serine protease activity of Omi/HtrA2 is required for caspase-independent cell death of human neutrophils (2004), Cell Death Differ., 11, 937-939.
[Liu 2005a] Liu, H.R.; Gao, E.; Hu, A.; Tao, L.; Qu, Y.; Most, P.; Koch, W.J.; Christopher, T.A.; Lopez, B.L.; Alnemri, E.S.; Zervos, A.S.; Ma, X.L. Role of Omi/HtrA2 in apoptotic cell death after myocardial ischemia and reperfusion (2005), Circulation, 111, 90-96.
[Nam 2006] Nam, M.K.; Seong, Y.M.; Park, H.J.; Choi, J.Y.; Kang, S.; Rhim, H. The homotrimeric structure of HtrA2 is indispensable for executing its serine protease activity (2006), Exp. Mol. Med., 38, 26-43.
[Hong 2006] Hong, S.K.; Cha, M.K.; Kim, I.H. Specific protein interaction of human Pag with Omi/HtrA2 and the activation of the protease activity of Omi/HtrA2 (2006), Free Radic. Biol. Med., 40, 275-284.
[Strauss 2005] Strauss, K.M.; Martins, L.M.; Plun-Favreau, H.; Marx, F.P.; Kautzmann, S.; Berg, D.; Gasser, T.; Wszolek, Z.; Mueller, T.; Bornemann, A.; Wolburg, H.; Downward, J.; Riess, O.; Schulz, J.B.; Krueger, R. Loss of function mutations in the gene encoding Omi/HtrA2 in Parkinson's disease (2005), Hum. Mol. Genet., 14, 2099-2111.
[Seong 2004a] Seong, Y.M.; Choi, J.Y.; Park, H.J.; Kim, K.J.; Ahn, S.G.; Seong, G.H.; Kim, I.K.; Kang, S.; Rhim, H. Autocatalytic processing of HtrA2/Omi is essential for induction of caspase-dependent cell death through antagonizing XIAP (2004), J. Biol. Chem., 279, 37588-37596.
[Gupta 2004] Gupta, S.; Singh, R.; Datta, P.; Zhang, Z.; Orr, C.; Lu, Z.; Dubois, G.; Zervos, A.S.; Meisler, M.H.; Srinivasula, S.M.; Fernandes-Alnemri, T.; Alnemri, E.S. The C-terminal tail of presenelin regulates Omi/HtrA2 protease activity (2004), J. Biol. Chem., 279, 45844-45854.
[Trencia 2004] Trencia, A.; Fiory, F.; Maitan, M.A.; Vito, P.; Barbagallo, A.P.; Perfetti, A.; Miele, C.; Ungaro, P.; Oriente, F.; Cilenti, L.; Zervos, A.S.; Formisano, P.; Beguinot, F. Omi/HtrA2 promotes cell death by binding and degrading the anti-apoptotic protein ped/pea-15 (2004), J. Biol. Chem., 279, 46566-46572.
[Walter 2006] Walter, D.; Wissing, S.; Madeo, F.; Fahrenkrog, B. The inhibitor-of-apoptosis protein Bir1p protects against apoptosis in S. cerevisiae and is a substrate for the yeast homologue of Omi/HtrA2 (2006), J. Cell Sci., 119, 1843-1851.
[Liu 2005b] Liu, M.L.; Liu, M.J.; Kim, J.M.; Kim, H.J.; Kim, J.H.; Hong, S.T. HtrA2 interacts with A beta peptide but does not directly alter its production or degradation (2005), Mol. Cell, 20, 83-89.
[Seong 2004b] Seong, Y.M.; Park, H.J.; Seong, G.H.; Choi, J.Y.; Yoon, S.J.; Min, B.R.; Kang, S.; Rhim, H. N-terminal truncation circumvents proteolytic degradation of the human HtrA2/Omi serine protease in Escherichia coli: rapid purification of a proteolytically active HtrA2/Omi (2004), Protein Expr. Purif., 33, 200-208.
[Meltzer 2008] Meltzer, M.; Hasenbein, S.; Hauske, P.; Kucz, N.; Merdanovic, M.; Grau, S.; Beil, A.; Jones, D.; Krojer, T.; Clausen, T.; Ehrmann, M.; Kaiser, M. Allosteric activation of HtrA protease DegP by stress signals during bacterial protein quality control (2008), Angew. Chem. Int. Ed. Engl., 47, 1332-1334.
[Kim 2008] Kim, G.Y.; Nam, M.K.; Kim, S.S.; Kim, H.Y.; Lee, S.K.; Rhim, H. A simple and rapid strategy for the molecular cloning and monitoring of mouse HtrA2 serine protease (2008), Biotechnol. Lett., 30, 397-403.
[Vande Walle 2008] Vande Walle, L.; Lamkanfi, M.; Vandenabeele, P. The mitochondrial serine protease HtrA2/Omi: an overview (2008), Cell Death Differ., 15, 453-460.
[Park 2006] Park, H.J.; Kim, S.S.; Seong, Y.M.; Kim, K.H.; Goo, H.G.; Yoon, E.J.; Min, d.o..S.; Kang, S.; Rhim, H. Beta-amyloid precursor protein is a direct cleavage target of HtrA2 serine protease. Implications for the physiological function of HtrA2 in the mitochondria (2006), J. Biol. Chem., 281, 34277-34287.
[Yang 2007] Yang, L.; Sun, M.; Sun, X.M.; Cheng, G.Z.; Nicosia, S.V.; Cheng, J.Q. Akt attenuation of the serine protease activity of HtrA2/Omi through phosphorylation of serine 212 (2007), J. Biol. Chem., 282, 10981-10987.
[Plun-Favreau 2007] Plun-Favreau, H.; Klupsch, K.; Moisoi, N.; Gandhi, S.; Kjaer, S.; Frith, D.; Harvey, K.; Deas, E.; Harvey, R.J.; McDonald, N.; Wood, N.W.; Martins, L.M.; Downward, J. The mitochondrial protease HtrA2 is regulated by Parkinsons disease-associated kinase PINK1 (2007), Nat. Cell Biol., 9, 1243-1252.
[Althaus 2007] Althaus, J.; Siegelin, M.D.; Dehghani, F.; Cilenti, L.; Zervos, A.S.; Rami, A. The serine protease Omi/HtrA2 is involved in XIAP cleavage and in neuronal cell death following focal cerebral ischemia/reperfusion (2007), Neurochem. Int., 50, 172-180.
[Kuninaka 2007] Kuninaka, S.; Iida, S.I.; Hara, T.; Nomura, M.; Naoe, H.; Morisaki, T.; Nitta, M.; Arima, Y.; Mimori, T.; Yonehara, S.; Saya, H. Serine protease Omi/HtrA2 targets WARTS kinase to control cell proliferation (2007), Oncogene, 26, 2395-2406.
[Ma 2007] Ma, X.; Kalakonda, S.; Srinivasula, S.M.; Reddy, S.P.; Platanias, L.C.; Kalvakolanu, D.V. GRIM-19 associates with the serine protease HtrA2 for promoting cell death (2007), Oncogene, 26, 4842-4849.
[Zurawa-Janicka 2008] Zurawa-Janicka, D.; Kobiela, J.; Stefaniak, T.; Wozniak, A.; Narkiewicz, J.; Wozniak, M.; Limon, J.; Lipinska, B. Changes in expression of serine proteases HtrA1 and HtrA2 during estrogen-induced oxidative stress and nephrocarcinogenesis in male Syrian hamster (2008), Acta Biochim. Pol., 55, 9-19.
[Plun-Favreau 2008] Plun-Favreau, H.; Gandhi, S.; Wood-Kaczmar, A.; Deas, E.; Yao, Z.; Wood, N.W. What have PINK1 and HtrA2 genes told us about the role of mitochondria in Parkinsons disease? (2008), Ann. N. Y. Acad. Sci., 1147, 30-36.
[Bhuiyan 2009] Bhuiyan, M.S.; Fukunaga, K. Mitochondrial serine protease HtrA2/Omi as a potential therapeutic target (2009), Curr. Drug Targets, 10, 372-383.
[Han 2008] Han, C.; Nam, M.K.; Park, H.J.; Seong, Y.M.; Kang, S.; Rhim, H. Tunicamycin-induced ER stress upregulates the expression of mitochondrial HtrA2 and promotes apoptosis through the cytosolic release of HtrA2 (2008), J. Microbiol. Biotechnol., 18, 1197-1202.
[McCormick 2008] McCormick, A.L.; Roback, L.; Mocarski, E.S. HtrA2/Omi terminates cytomegalovirus infection and is controlled by the viral mitochondrial inhibitor of apoptosis (vMIA) (2008), PLoS Pathog., 4, e1000063.
[Krick 2008] Krick, S.; Shi, S.; Ju, W.; Faul, C.; Tsai, S.Y.; Mundel, P.; Boettinger, E.P. Mpv17l protects against mitochondrial oxidative stress and apoptosis by activation of Omi/HtrA2 protease (2008), Proc. Natl. Acad. Sci. USA, 105, 14106-14111.
[Kieper 2010] Kieper, N.; Holmstroem, K.M.; Ciceri, D.; Fiesel, F.C.; Wolburg, H.; Ziviani, E.; Whitworth, A.J.; Martins, L.M.; Kahle, P.J.; Krueger, R. Modulation of mitochondrial function and morphology by interaction of Omi/HtrA2 with the mitochondrial fusion factor OPA1 (2010), Exp. Cell Res., 316, 1213-1224.
[Wang 2009] Wang, C.Y.; Lin, Y.S.; Su, W.C.; Chen, C.L.; Lin, C.F. Glycogen synthase kinase-3 and Omi/HtrA2 induce annexin A2 cleavage followed by cell cycle inhibition and apoptosis (2009), Mol. Biol. Cell, 20, 4153-4161.
[Li 2010] Li, B.; Hu, Q.; Wang, H.; Man, N.; Ren, H.; Wen, L.; Nukina, N.; Fei, E.; Wang, G. Omi/HtrA2 is a positive regulator of autophagy that facilitates the degradation of mutant proteins involved in neurodegenerative diseases (2010), Cell Death Differ., 17, 1773-1784.
[Vande Walle 2010] Vande Walle, L.; Wirawan, E.; Lamkanfi, M.; Festjens, N.; Verspurten, J.; Saelens, X.; Vanden Berghe, T.; Vandenabeele, P. The mitochondrial serine protease HtrA2/Omi cleaves RIP1 during apoptosis of Ba/F3 cells induced by growth factor withdrawal (2010), Cell Res., 20, 421-433.
[Wysocka 2015a] Wysocka, M.; Wojtysiak, A.; Okonska, M.; Gruba, N.; Jarzab, M.; Wenta, T.; Lipinska, B.; Grzywa, R.; Sienczyk, M.; Rolka, K.; Lesner, A. Design and synthesis of new substrates of HtrA2 protease (2015), Anal. Biochem., 475, 44-52.
[Zurawa-Janicka 2013] Zurawa-Janicka, D.; Jarzab, M.; Polit, A.; Skorko-Glonek, J.; Lesner, A.; Gitlin, A.; Gieldon, A.; Ciarkowski, J.; Glaza, P.; Lubomska, A.; Lipinska, B. Temperature-induced changes of HtrA2(Omi) protease activity and structure (2013), Cell Stress Chaperones, 18, 35-51.
[Singh 2014] Singh, N.; DSouza, A.; Cholleti, A.; Sastry, G.M.; Bose, K. Dual regulatory switch confers tighter control on HtrA2 proteolytic activity (2014), FEBS J., 281, 2456-2470.
[Bejugam 2013] Bejugam, P.; Kuppili, R.; Singh, N.; Gadewal, N.; Chaganti, L.; Sastry, G.; Bose, K. Allosteric regulation of serine protease HtrA2 through novel non-canonical substrate binding pocket (2013), PLoS ONE, 8, e55416.
[Wysocka 2015b] Wysocka, M.; Wojtysiak, A.; Okonska, M.; Gruba, N.; Jarzab, M.; Wenta, T.; Lipinska, B.; Grzywa, R.; Sienczyk, M.; Rolka, K.; Lesner, A. Design and synthesis of new substrates of HtrA2 protease (2015), Anal. Biochem., 475, 44-52 .
[Jarzab 2016] Jarzab, M.; Wenta, T.; Zurawa-Janicka, D.; Polit, A.; Gieldon, A.J.; Wysocka, M.; Glaza, P.; Skorko-Glonek, J.; Ciarkowski, J.; Lesner, A.; Lipinska, B. Intra- and intersubunit changes accompanying thermal activation of the HtrA2(Omi) protease homotrimer (2016), Biochim. Biophys. Acta, 1864, 283-296 .
[Wagh 2018] Wagh, A.R.; Bose, K. Structural basis of inactivation of human counterpart of mouse motor neuron degeneration 2 mutant in serine protease HtrA2 (2018), Biosci. Rep., 38, BSR20181072 .
[Lucotte 2015] Lucotte, B.; Tajhizi, M.; Alkhatib, D.; Samuelsson, E.; Wiehager, B.; Schedin-Weiss, S.; Sundstrom, E.; Winblad, B.; Tjernberg, L.; Behbahani, H. Stress conditions increase vimentin cleavage by Omi/HtrA2 protease in human primary neurons and differentiated neuroblastoma cells (2015), Mol. Neurobiol., 52, 1077-1092 .
[Glaza 2015] Glaza, P.; Osipiuk, J.; Wenta, T.; Zurawa-Janicka, D.; Jarzab, M.; Lesner, A.; Banecki, B.; Skorko-Glonek, J.; Joachimiak, A.; Lipinska, B. Structural and functional analysis of human HtrA3 protease and its subdomains (2015), PLoS ONE, 10, e0131142 .
[Natu 2024] Natu, K.; Dutta, S.; Bose, K. cFLIP - An interacting partner and a novel substrate for pro-apoptotic serine protease HtrA2 (2024), Biochem. Biophys. Rep., 38, 101682.
[Parui 2022] Parui, A.L.; Singh, N.; Dutta, S.; Bose, K. Role of conserved regulatory loop residues in allosteric propagation of serine protease HtrA2 (2022), Biochem. Biophys. Res. Commun., 594, 63-68.
[Chaganti 2019] Chaganti, L.K.; Dutta, S.; Kuppili, R.R.; Mandal, M.; Bose, K. Structural modeling and role of HAX-1 as a positive allosteric modulator of human serine protease HtrA2 (2019), Biochem. J., 476, 2965-2980.
[Kummari 2021] Kummari, R.; Dutta, S.; Patil, S.; Mudrale, S.P.; Bose, K. Elucidating the role of GRIM-19 as a substrate and allosteric activator of pro-apoptotic serine protease HtrA2 (2021), Biochem. J., 478, 1241-1259.
[Chung 2020] Chung, H.J.; Jamal, M.A.H.M.; Hong, S.T. The function of bacterial HtrA is evolutionally conserved in mammalian HtrA2/Omi (2020), Sci. Rep., 10, 5284.